Organism: Sus scrofa (Pig)

Sub-pathway: IMP from hypoxanthine
Step 1 of 1: Hypoxanthine-guanine phosphoribosyltransferase, gene HPRT1, UniProt Q45FY6, EC 2.4.2.8
  hypoxanthine + 5-phospho-alpha-D-ribose 1-diphosphate => IMP + diphosphate [RHEA:17973]
  guanine + 5-phospho-alpha-D-ribose 1-diphosphate => GMP + diphosphate [RHEA:25424]
  Cofactors: Mg(2+)
  Location: Cytoplasm
  Function: Converts guanine to guanosine monophosphate, and hypoxanthine to inosine monophosphate. Transfers the 5-phosphoribosyl group from 5-phosphoribosylpyrophosphate onto the purine. Plays a central role in the generation of purine nucleotides through the purine salvage pathway (By similarity).

Pathway: IMP biosynthesis via salvage pathway (purine metabolism) in Sus scrofa (Pig).
